D-sorbitol degradation II (MetaCyc pathway; reactions matched in BKMS-react)

1. D-sorbitol 6-phosphate + NAD+ = keto-D-fructose 6-phosphate + NADH + H+
   enzyme: sorbitol-6-phosphate 2-dehydrogenase (EC 1.1.1.140) [Escherichia coli K-12 srlD]
   note: natural substrates
   ids: MetaCyc SORB6PDEHYDROG-RXN
Gene names in square brackets are Swiss-Prot proteins with that EC number.